Immunomodulatory Effects of a Concoction of Natural Bioactive Compounds—Mechanistic Insights
Immunomodulatory Effects of a Concoction of Natural Bioactive Compounds—Mechanistic Insights. Vani Gangwar, et al. Biomedicines. 2021 Nov;9(11):1522. PMC8615223, F6

Autoimmune pathogenesis network. The five bioactive compounds detailed in this review show a range of immunomodulatory activities. They impact significant pathways such as NF-κB, MAPK, PI3K/AKT/mTOR, JAK-STAT, PKC, and Nrf2, regulating oxidative stress and inflammatory mediators. These bioactive compounds are shown as coloured circles and are indicated alongside their respective molecular targets (Blue: Apigenin, Yellow: Quercetin, Orange: Oleanolic acid, Green: Betulinic acid, Grey: β-Sitosterol). The bold red arrows indicate the downregulation of respective pathways, and bold green arrows indicate the upregulation of the particular pathway. The entities of bold square boxes represent different signaling molecules/complexes. The entities of dotted square boxes represent different receptors for signaling pathways. The entities of circle boxes represent the inducers/activators of the particular pathways. The entities in star-shaped boxes represent different stimulus/inducers for signaling pathways. → represents direct activation and ⊣ represents inhibition.

Text mining of the figure suggests these Homo sapiens genes: PTEN, GSK3B, MTOR, TLR4, KEAP1
Text mining of the figure suggests these Mus musculus genes: Pten, Gsk3b, Mtor, ras, oe, 106821731, Keap1
